Ortholog: caveolae-associated protein 3
KEGG ortholog K27814
Symbol: CAVIN3

[Functional classification]
KEGG Orthology (KO) > Brite Hierarchies > Protein families: genetic information processing > Membrane trafficking
Membrane trafficking > Endocytosis > Lipid raft mediated endocytosis > Caveolin-mediated endocytosis

[Genes in model organisms]
Homo sapiens (human): CAVIN3
Mus musculus (house mouse): Cavin3
Rattus norvegicus (rat): Cavin3

[Cross-references]
GO: 0005080

[References]
McMahon KA et al. SRBC/cavin-3 is a caveolin adapter protein that regulates caveolae function. EMBO J 28:1001-15 (2009) PMID:19262564
